glandicoline A (cpd32899) in ModelSEED biochemistry

formula C22H21N5O3, charge 0, mass 403.44; SMILES C=CC(C)(C)C12CC(=O)C(=O)N3/C(=C/c4c[nH]cn4)C(=O)NC31Nc1ccccc12; InChIKey PRXCCHFUQXVSNT-CXUHLZMHSA-N

MetaCyc CPD-17389

Formed in:
- 2 O2 + 2 Reduced flavin + roquefortine C <=> 3 H2O + 2 H+ + 2 Flavin + glandicoline A (rxn43431)
Consumed in:
- O2 + Reduced flavin + glandicoline A <=> H2O + H+ + Flavin + glandicoline B (rxn46424)